Organism: Chloroflexus aggregans (strain MD-66 / DSM 9485)

Sub-pathway: CTP from UDP
Step 2 of 2: CTP synthase, gene pyrG (Cagg_1743), UniProt B8GAQ5, EC 6.3.4.2
  UTP + L-glutamine + ATP + H2O = CTP + L-glutamate + ADP + phosphate + 2 H(+) [RHEA:26426]
  L-glutamine + H2O = L-glutamate + NH4(+) [RHEA:15889]
  UTP + NH4(+) + ATP = CTP + ADP + phosphate + 2 H(+) [RHEA:16597]
  Regulation: Allosterically activated by GTP, when glutamine is the substrate; GTP has no effect on the reaction when ammonia is the substrate. The allosteric effector GTP functions by stabilizing the protein conformation that binds the tetrahedral intermediate(s) formed during glutamine hydrolysis. Inhibited by the product CTP, via allosteric rather than competitive inhibition.
  Function: Catalyzes the ATP-dependent amination of UTP to CTP with either L-glutamine or ammonia as the source of nitrogen. Regulates intracellular CTP levels through interactions with the four ribonucleotide triphosphates.
  Evidence for the pathway: by sequence model

Pathway: CTP biosynthesis via de novo pathway (pyrimidine metabolism) in Chloroflexus aggregans (strain MD-66 / DSM 9485).
